Ortholog: homeobox protein DBX
KEGG ortholog K24875
Symbol: DBX

## Functional classification
KEGG Orthology (KO) > Brite Hierarchies > Protein families: genetic information processing > Transcription factors
Transcription factors > Eukaryotic type > Helix-turn-helix > Homeo domain ANTP: NKL

## Genes in model organisms
Homo sapiens (human): DBX1, DBX2
Mus musculus (house mouse): Dbx1, Dbx2
Drosophila melanogaster (fruit fly): Dbx
Rattus norvegicus (rat): Dbx1, Dbx2
Danio rerio (zebrafish): dbx1a, dbx1b, dbx2

## References
Gray PA et al. Developmental origin of preBotzinger complex respiratory neurons. J Neurosci 30:14883-95 (2010) doi:10.1523/JNEUROSCI.4031-10.2010
Hu YT et al. Dbx2 exhibits a tumor-promoting function in hepatocellular carcinoma cell lines via regulating Shh-Gli1 signaling. World J Gastroenterol 25:923-940 (2019) doi:10.3748/wjg.v25.i8.923
